bis(3',5')-cyclic diguanylic acid
Mus musculus, Comparative Toxicogenomics Database, MeSH C062025

Bis(3',5')-cyclic diguanylic acid results in increased expression of mRNA:
- Tdrd7 (PMID 32273341)
